Dexamethasone (part 22 of 41)
Homo sapiens, Comparative Toxicogenomics Database, MeSH D003907

- [INS protein co-treated with Dexamethasone co-treated with 1-Methyl-3-isobutylxanthine co-treated with Indomethacin co-treated with bisphenol A] results in increased expression of SFT2D2 mRNA (PMID 28628672)
- [INS protein co-treated with Dexamethasone co-treated with 1-Methyl-3-isobutylxanthine co-treated with Indomethacin co-treated with bisphenol A] results in increased expression of SGMS1 mRNA (PMID 28628672)
- [INS protein co-treated with Dexamethasone co-treated with 1-Methyl-3-isobutylxanthine co-treated with Indomethacin co-treated with bisphenol A] results in increased expression of SGMS2 mRNA (PMID 28628672)
- [INS protein co-treated with Dexamethasone co-treated with 1-Methyl-3-isobutylxanthine co-treated with Indomethacin co-treated with bisphenol A] results in increased expression of SH3BGRL mRNA (PMID 28628672)
- [INS protein co-treated with Dexamethasone co-treated with 1-Methyl-3-isobutylxanthine co-treated with Indomethacin co-treated with bisphenol A] results in increased expression of SH3D19 mRNA (PMID 28628672)
- [INS protein co-treated with Dexamethasone co-treated with 1-Methyl-3-isobutylxanthine co-treated with Indomethacin co-treated with bisphenol A] results in increased expression of SHC3 mRNA (PMID 28628672)
- [INS protein co-treated with Dexamethasone co-treated with 1-Methyl-3-isobutylxanthine co-treated with Indomethacin co-treated with bisphenol A] results in increased expression of SIDT2 mRNA (PMID 28628672)
- [INS protein co-treated with Dexamethasone co-treated with 1-Methyl-3-isobutylxanthine co-treated with Indomethacin co-treated with bisphenol A] results in increased expression of SIRT4 mRNA (PMID 28628672)
- [INS protein co-treated with Dexamethasone co-treated with 1-Methyl-3-isobutylxanthine co-treated with Indomethacin co-treated with bisphenol A] results in increased expression of SKIC8 mRNA (PMID 28628672)
- [INS protein co-treated with Dexamethasone co-treated with 1-Methyl-3-isobutylxanthine co-treated with Indomethacin co-treated with bisphenol A] results in increased expression of SLC25A18 mRNA (PMID 28628672)
- [INS protein co-treated with Dexamethasone co-treated with 1-Methyl-3-isobutylxanthine co-treated with Indomethacin co-treated with bisphenol A] results in increased expression of SLC27A3 mRNA (PMID 28628672)
- [INS protein co-treated with Dexamethasone co-treated with 1-Methyl-3-isobutylxanthine co-treated with Indomethacin co-treated with bisphenol A] results in increased expression of SLC29A3 mRNA (PMID 28628672)
- [INS protein co-treated with Dexamethasone co-treated with 1-Methyl-3-isobutylxanthine co-treated with Indomethacin co-treated with bisphenol A] results in increased expression of SLC2A5 mRNA (PMID 28628672)
- [INS protein co-treated with Dexamethasone co-treated with 1-Methyl-3-isobutylxanthine co-treated with Indomethacin co-treated with bisphenol A] results in increased expression of SLC35C1 mRNA (PMID 28628672)
- [INS protein co-treated with Dexamethasone co-treated with 1-Methyl-3-isobutylxanthine co-treated with Indomethacin co-treated with bisphenol A] results in increased expression of SLC39A11 mRNA (PMID 28628672)
- [INS protein co-treated with Dexamethasone co-treated with 1-Methyl-3-isobutylxanthine co-treated with Indomethacin co-treated with bisphenol A] results in increased expression of SLC43A2 mRNA (PMID 28628672)
- [INS protein co-treated with Dexamethasone co-treated with 1-Methyl-3-isobutylxanthine co-treated with Indomethacin co-treated with bisphenol A] results in increased expression of SLC48A1 mRNA (PMID 28628672)
- [INS protein co-treated with Dexamethasone co-treated with 1-Methyl-3-isobutylxanthine co-treated with Indomethacin co-treated with bisphenol A] results in increased expression of SLIT3 mRNA (PMID 28628672)
- [INS protein co-treated with Dexamethasone co-treated with 1-Methyl-3-isobutylxanthine co-treated with Indomethacin co-treated with bisphenol A] results in increased expression of SMARCA1 mRNA (PMID 28628672)
- [INS protein co-treated with Dexamethasone co-treated with 1-Methyl-3-isobutylxanthine co-treated with Indomethacin co-treated with bisphenol A] results in increased expression of SMARCA2 mRNA (PMID 28628672)
- [INS protein co-treated with Dexamethasone co-treated with 1-Methyl-3-isobutylxanthine co-treated with Indomethacin co-treated with bisphenol A] results in increased expression of SMIM11 mRNA (PMID 28628672)
- [INS protein co-treated with Dexamethasone co-treated with 1-Methyl-3-isobutylxanthine co-treated with Indomethacin co-treated with bisphenol A] results in increased expression of SMIM14 mRNA (PMID 28628672)
- [INS protein co-treated with Dexamethasone co-treated with 1-Methyl-3-isobutylxanthine co-treated with Indomethacin co-treated with bisphenol A] results in increased expression of SMIM7 mRNA (PMID 28628672)
- [INS protein co-treated with Dexamethasone co-treated with 1-Methyl-3-isobutylxanthine co-treated with Indomethacin co-treated with bisphenol A] results in increased expression of SMOC1 mRNA (PMID 28628672)
- [INS protein co-treated with Dexamethasone co-treated with 1-Methyl-3-isobutylxanthine co-treated with Indomethacin co-treated with bisphenol A] results in increased expression of SMOC2 mRNA (PMID 28628672)
- [INS protein co-treated with Dexamethasone co-treated with 1-Methyl-3-isobutylxanthine co-treated with Indomethacin co-treated with bisphenol A] results in increased expression of SMYD4 mRNA (PMID 28628672)
- [INS protein co-treated with Dexamethasone co-treated with 1-Methyl-3-isobutylxanthine co-treated with Indomethacin co-treated with bisphenol A] results in increased expression of SNIP1 mRNA (PMID 28628672)
- [INS protein co-treated with Dexamethasone co-treated with 1-Methyl-3-isobutylxanthine co-treated with Indomethacin co-treated with bisphenol A] results in increased expression of SNRPN mRNA (PMID 28628672)
- [INS protein co-treated with Dexamethasone co-treated with 1-Methyl-3-isobutylxanthine co-treated with Indomethacin co-treated with bisphenol A] results in increased expression of SNURF mRNA (PMID 28628672)
- [INS protein co-treated with Dexamethasone co-treated with 1-Methyl-3-isobutylxanthine co-treated with Indomethacin co-treated with bisphenol A] results in increased expression of SOX13 mRNA (PMID 28628672)
- [INS protein co-treated with Dexamethasone co-treated with 1-Methyl-3-isobutylxanthine co-treated with Indomethacin co-treated with bisphenol A] results in increased expression of SPARCL1 mRNA (PMID 28628672)
- [INS protein co-treated with Dexamethasone co-treated with 1-Methyl-3-isobutylxanthine co-treated with Indomethacin co-treated with bisphenol A] results in increased expression of SPCS1 mRNA (PMID 28628672)
- [INS protein co-treated with Dexamethasone co-treated with 1-Methyl-3-isobutylxanthine co-treated with Indomethacin co-treated with bisphenol A] results in increased expression of SPMIP6 mRNA (PMID 28628672)
- [INS protein co-treated with Dexamethasone co-treated with 1-Methyl-3-isobutylxanthine co-treated with Indomethacin co-treated with bisphenol A] results in increased expression of SPOCK1 mRNA (PMID 28628672)
- [INS protein co-treated with Dexamethasone co-treated with 1-Methyl-3-isobutylxanthine co-treated with Indomethacin co-treated with bisphenol A] results in increased expression of SRPX2 mRNA (PMID 28628672)
- [INS protein co-treated with Dexamethasone co-treated with 1-Methyl-3-isobutylxanthine co-treated with Indomethacin co-treated with bisphenol A] results in increased expression of SRPX mRNA (PMID 28628672)
- [INS protein co-treated with Dexamethasone co-treated with 1-Methyl-3-isobutylxanthine co-treated with Indomethacin co-treated with bisphenol A] results in increased expression of SRRM3 mRNA (PMID 28628672)
- [INS protein co-treated with Dexamethasone co-treated with 1-Methyl-3-isobutylxanthine co-treated with Indomethacin co-treated with bisphenol A] results in increased expression of SSBP2 mRNA (PMID 28628672)
- [INS protein co-treated with Dexamethasone co-treated with 1-Methyl-3-isobutylxanthine co-treated with Indomethacin co-treated with bisphenol A] results in increased expression of SSPN mRNA (PMID 28628672)
- [INS protein co-treated with Dexamethasone co-treated with 1-Methyl-3-isobutylxanthine co-treated with Indomethacin co-treated with bisphenol A] results in increased expression of SSU72 mRNA (PMID 28628672)
- [INS protein co-treated with Dexamethasone co-treated with 1-Methyl-3-isobutylxanthine co-treated with Indomethacin co-treated with bisphenol A] results in increased expression of ST3GAL4 mRNA (PMID 28628672)
- [INS protein co-treated with Dexamethasone co-treated with 1-Methyl-3-isobutylxanthine co-treated with Indomethacin co-treated with bisphenol A] results in increased expression of ST6GALNAC6 mRNA (PMID 28628672)
- [INS protein co-treated with Dexamethasone co-treated with 1-Methyl-3-isobutylxanthine co-treated with Indomethacin co-treated with bisphenol A] results in increased expression of STARD5 mRNA (PMID 28628672)
- [INS protein co-treated with Dexamethasone co-treated with 1-Methyl-3-isobutylxanthine co-treated with Indomethacin co-treated with bisphenol A] results in increased expression of STAU1 mRNA (PMID 28628672)
- [INS protein co-treated with Dexamethasone co-treated with 1-Methyl-3-isobutylxanthine co-treated with Indomethacin co-treated with bisphenol A] results in increased expression of STEEP1 mRNA (PMID 28628672)
- [INS protein co-treated with Dexamethasone co-treated with 1-Methyl-3-isobutylxanthine co-treated with Indomethacin co-treated with bisphenol A] results in increased expression of STIM1 mRNA (PMID 28628672)
- [INS protein co-treated with Dexamethasone co-treated with 1-Methyl-3-isobutylxanthine co-treated with Indomethacin co-treated with bisphenol A] results in increased expression of STIM2 mRNA (PMID 28628672)
- [INS protein co-treated with Dexamethasone co-treated with 1-Methyl-3-isobutylxanthine co-treated with Indomethacin co-treated with bisphenol A] results in increased expression of STOML1 mRNA (PMID 28628672)
- [INS protein co-treated with Dexamethasone co-treated with 1-Methyl-3-isobutylxanthine co-treated with Indomethacin co-treated with bisphenol A] results in increased expression of STX12 mRNA (PMID 28628672)
- [INS protein co-treated with Dexamethasone co-treated with 1-Methyl-3-isobutylxanthine co-treated with Indomethacin co-treated with bisphenol A] results in increased expression of STX6 mRNA (PMID 28628672)
- [INS protein co-treated with Dexamethasone co-treated with 1-Methyl-3-isobutylxanthine co-treated with Indomethacin co-treated with bisphenol A] results in increased expression of SULF2 mRNA (PMID 28628672)
- [INS protein co-treated with Dexamethasone co-treated with 1-Methyl-3-isobutylxanthine co-treated with Indomethacin co-treated with bisphenol A] results in increased expression of SUMF1 mRNA (PMID 28628672)
- [INS protein co-treated with Dexamethasone co-treated with 1-Methyl-3-isobutylxanthine co-treated with Indomethacin co-treated with bisphenol A] results in increased expression of SUMO1P3 mRNA (PMID 28628672)
- [INS protein co-treated with Dexamethasone co-treated with 1-Methyl-3-isobutylxanthine co-treated with Indomethacin co-treated with bisphenol A] results in increased expression of SUN2 mRNA (PMID 28628672)
- [INS protein co-treated with Dexamethasone co-treated with 1-Methyl-3-isobutylxanthine co-treated with Indomethacin co-treated with bisphenol A] results in increased expression of SYNPO mRNA (PMID 28628672)
- [INS protein co-treated with Dexamethasone co-treated with 1-Methyl-3-isobutylxanthine co-treated with Indomethacin co-treated with bisphenol A] results in increased expression of SZRD1 mRNA (PMID 28628672)
- [INS protein co-treated with Dexamethasone co-treated with 1-Methyl-3-isobutylxanthine co-treated with Indomethacin co-treated with bisphenol A] results in increased expression of TACC1 mRNA (PMID 28628672)
- [INS protein co-treated with Dexamethasone co-treated with 1-Methyl-3-isobutylxanthine co-treated with Indomethacin co-treated with bisphenol A] results in increased expression of TAF13 mRNA (PMID 28628672)
- [INS protein co-treated with Dexamethasone co-treated with 1-Methyl-3-isobutylxanthine co-treated with Indomethacin co-treated with bisphenol A] results in increased expression of TAFA2 mRNA (PMID 28628672)
- [INS protein co-treated with Dexamethasone co-treated with 1-Methyl-3-isobutylxanthine co-treated with Indomethacin co-treated with bisphenol A] results in increased expression of TAPBPL mRNA (PMID 28628672)
- [INS protein co-treated with Dexamethasone co-treated with 1-Methyl-3-isobutylxanthine co-treated with Indomethacin co-treated with bisphenol A] results in increased expression of TAX1BP3 mRNA (PMID 28628672)
- [INS protein co-treated with Dexamethasone co-treated with 1-Methyl-3-isobutylxanthine co-treated with Indomethacin co-treated with bisphenol A] results in increased expression of TBC1D22B mRNA (PMID 28628672)
- [INS protein co-treated with Dexamethasone co-treated with 1-Methyl-3-isobutylxanthine co-treated with Indomethacin co-treated with bisphenol A] results in increased expression of TBC1D2B mRNA (PMID 28628672)
- [INS protein co-treated with Dexamethasone co-treated with 1-Methyl-3-isobutylxanthine co-treated with Indomethacin co-treated with bisphenol A] results in increased expression of TBC1D5 mRNA (PMID 28628672)
- [INS protein co-treated with Dexamethasone co-treated with 1-Methyl-3-isobutylxanthine co-treated with Indomethacin co-treated with bisphenol A] results in increased expression of TBCC mRNA (PMID 28628672)
- [INS protein co-treated with Dexamethasone co-treated with 1-Methyl-3-isobutylxanthine co-treated with Indomethacin co-treated with bisphenol A] results in increased expression of TBX18 mRNA (PMID 28628672)
- [INS protein co-treated with Dexamethasone co-treated with 1-Methyl-3-isobutylxanthine co-treated with Indomethacin co-treated with bisphenol A] results in increased expression of TCEA2 mRNA (PMID 28628672)
- [INS protein co-treated with Dexamethasone co-treated with 1-Methyl-3-isobutylxanthine co-treated with Indomethacin co-treated with bisphenol A] results in increased expression of TCP11L2 mRNA (PMID 28628672)
- [INS protein co-treated with Dexamethasone co-treated with 1-Methyl-3-isobutylxanthine co-treated with Indomethacin co-treated with bisphenol A] results in increased expression of TENT5B mRNA (PMID 28628672)
- [INS protein co-treated with Dexamethasone co-treated with 1-Methyl-3-isobutylxanthine co-treated with Indomethacin co-treated with bisphenol A] results in increased expression of TERF1 mRNA (PMID 28628672)
- [INS protein co-treated with Dexamethasone co-treated with 1-Methyl-3-isobutylxanthine co-treated with Indomethacin co-treated with bisphenol A] results in increased expression of TFE3 mRNA (PMID 28628672)
- [INS protein co-treated with Dexamethasone co-treated with 1-Methyl-3-isobutylxanthine co-treated with Indomethacin co-treated with bisphenol A] results in increased expression of TGFBR2 mRNA (PMID 28628672)
- [INS protein co-treated with Dexamethasone co-treated with 1-Methyl-3-isobutylxanthine co-treated with Indomethacin co-treated with bisphenol A] results in increased expression of THAP1 mRNA (PMID 28628672)
- [INS protein co-treated with Dexamethasone co-treated with 1-Methyl-3-isobutylxanthine co-treated with Indomethacin co-treated with bisphenol A] results in increased expression of THAP3 mRNA (PMID 28628672)
- [INS protein co-treated with Dexamethasone co-treated with 1-Methyl-3-isobutylxanthine co-treated with Indomethacin co-treated with bisphenol A] results in increased expression of THAP7-AS1 mRNA (PMID 28628672)
- [INS protein co-treated with Dexamethasone co-treated with 1-Methyl-3-isobutylxanthine co-treated with Indomethacin co-treated with bisphenol A] results in increased expression of THRA mRNA (PMID 28628672)
- [INS protein co-treated with Dexamethasone co-treated with 1-Methyl-3-isobutylxanthine co-treated with Indomethacin co-treated with bisphenol A] results in increased expression of THYN1 mRNA (PMID 28628672)
- [INS protein co-treated with Dexamethasone co-treated with 1-Methyl-3-isobutylxanthine co-treated with Indomethacin co-treated with bisphenol A] results in increased expression of TICAM1 mRNA (PMID 28628672)
- [INS protein co-treated with Dexamethasone co-treated with 1-Methyl-3-isobutylxanthine co-treated with Indomethacin co-treated with bisphenol A] results in increased expression of TICAM2 mRNA (PMID 28628672)
- [INS protein co-treated with Dexamethasone co-treated with 1-Methyl-3-isobutylxanthine co-treated with Indomethacin co-treated with bisphenol A] results in increased expression of TIGD6 mRNA (PMID 28628672)
- [INS protein co-treated with Dexamethasone co-treated with 1-Methyl-3-isobutylxanthine co-treated with Indomethacin co-treated with bisphenol A] results in increased expression of TIMMDC1 mRNA (PMID 28628672)
- [INS protein co-treated with Dexamethasone co-treated with 1-Methyl-3-isobutylxanthine co-treated with Indomethacin co-treated with bisphenol A] results in increased expression of TIMP3 mRNA (PMID 28628672)
- [INS protein co-treated with Dexamethasone co-treated with 1-Methyl-3-isobutylxanthine co-treated with Indomethacin co-treated with bisphenol A] results in increased expression of TLE3 mRNA (PMID 28628672)
- [INS protein co-treated with Dexamethasone co-treated with 1-Methyl-3-isobutylxanthine co-treated with Indomethacin co-treated with bisphenol A] results in increased expression of TLR3 mRNA (PMID 28628672)
- [INS protein co-treated with Dexamethasone co-treated with 1-Methyl-3-isobutylxanthine co-treated with Indomethacin co-treated with bisphenol A] results in increased expression of TM2D1 mRNA (PMID 28628672)
- [INS protein co-treated with Dexamethasone co-treated with 1-Methyl-3-isobutylxanthine co-treated with Indomethacin co-treated with bisphenol A] results in increased expression of TMBIM4 mRNA (PMID 28628672)
- [INS protein co-treated with Dexamethasone co-treated with 1-Methyl-3-isobutylxanthine co-treated with Indomethacin co-treated with bisphenol A] results in increased expression of TMED10 mRNA (PMID 28628672)
- [INS protein co-treated with Dexamethasone co-treated with 1-Methyl-3-isobutylxanthine co-treated with Indomethacin co-treated with bisphenol A] results in increased expression of TMED9 mRNA (PMID 28628672)
- [INS protein co-treated with Dexamethasone co-treated with 1-Methyl-3-isobutylxanthine co-treated with Indomethacin co-treated with bisphenol A] results in increased expression of TMEM132C mRNA (PMID 28628672)
- [INS protein co-treated with Dexamethasone co-treated with 1-Methyl-3-isobutylxanthine co-treated with Indomethacin co-treated with bisphenol A] results in increased expression of TMEM140 mRNA (PMID 28628672)
- [INS protein co-treated with Dexamethasone co-treated with 1-Methyl-3-isobutylxanthine co-treated with Indomethacin co-treated with bisphenol A] results in increased expression of TMEM185A mRNA (PMID 28628672)
- [INS protein co-treated with Dexamethasone co-treated with 1-Methyl-3-isobutylxanthine co-treated with Indomethacin co-treated with bisphenol A] results in increased expression of TMEM200C mRNA (PMID 28628672)
- [INS protein co-treated with Dexamethasone co-treated with 1-Methyl-3-isobutylxanthine co-treated with Indomethacin co-treated with bisphenol A] results in increased expression of TMEM230 mRNA (PMID 28628672)
- [INS protein co-treated with Dexamethasone co-treated with 1-Methyl-3-isobutylxanthine co-treated with Indomethacin co-treated with bisphenol A] results in increased expression of TMEM245 mRNA (PMID 28628672)
- [INS protein co-treated with Dexamethasone co-treated with 1-Methyl-3-isobutylxanthine co-treated with Indomethacin co-treated with bisphenol A] results in increased expression of TMEM258 mRNA (PMID 28628672)
- [INS protein co-treated with Dexamethasone co-treated with 1-Methyl-3-isobutylxanthine co-treated with Indomethacin co-treated with bisphenol A] results in increased expression of TMEM30B mRNA (PMID 28628672)
- [INS protein co-treated with Dexamethasone co-treated with 1-Methyl-3-isobutylxanthine co-treated with Indomethacin co-treated with bisphenol A] results in increased expression of TMEM38A mRNA (PMID 28628672)
- [INS protein co-treated with Dexamethasone co-treated with 1-Methyl-3-isobutylxanthine co-treated with Indomethacin co-treated with bisphenol A] results in increased expression of TMEM41A mRNA (PMID 28628672)
- [INS protein co-treated with Dexamethasone co-treated with 1-Methyl-3-isobutylxanthine co-treated with Indomethacin co-treated with bisphenol A] results in increased expression of TMEM42 mRNA (PMID 28628672)
- [INS protein co-treated with Dexamethasone co-treated with 1-Methyl-3-isobutylxanthine co-treated with Indomethacin co-treated with bisphenol A] results in increased expression of TMEM50B mRNA (PMID 28628672)
- [INS protein co-treated with Dexamethasone co-treated with 1-Methyl-3-isobutylxanthine co-treated with Indomethacin co-treated with bisphenol A] results in increased expression of TMEM59 mRNA (PMID 28628672)
- [INS protein co-treated with Dexamethasone co-treated with 1-Methyl-3-isobutylxanthine co-treated with Indomethacin co-treated with bisphenol A] results in increased expression of TMEM64 mRNA (PMID 28628672)
- [INS protein co-treated with Dexamethasone co-treated with 1-Methyl-3-isobutylxanthine co-treated with Indomethacin co-treated with bisphenol A] results in increased expression of TMEM86A mRNA (PMID 28628672)
- [INS protein co-treated with Dexamethasone co-treated with 1-Methyl-3-isobutylxanthine co-treated with Indomethacin co-treated with bisphenol A] results in increased expression of TMOD2 mRNA (PMID 28628672)
- [INS protein co-treated with Dexamethasone co-treated with 1-Methyl-3-isobutylxanthine co-treated with Indomethacin co-treated with bisphenol A] results in increased expression of TMSB15A mRNA (PMID 28628672)
- [INS protein co-treated with Dexamethasone co-treated with 1-Methyl-3-isobutylxanthine co-treated with Indomethacin co-treated with bisphenol A] results in increased expression of TNFAIP8 mRNA (PMID 28628672)
- [INS protein co-treated with Dexamethasone co-treated with 1-Methyl-3-isobutylxanthine co-treated with Indomethacin co-treated with bisphenol A] results in increased expression of TNFRSF1A mRNA (PMID 28628672)
- [INS protein co-treated with Dexamethasone co-treated with 1-Methyl-3-isobutylxanthine co-treated with Indomethacin co-treated with bisphenol A] results in increased expression of TNFSF10 mRNA (PMID 28628672)
- [INS protein co-treated with Dexamethasone co-treated with 1-Methyl-3-isobutylxanthine co-treated with Indomethacin co-treated with bisphenol A] results in increased expression of TNFSF12 mRNA (PMID 28628672)
- [INS protein co-treated with Dexamethasone co-treated with 1-Methyl-3-isobutylxanthine co-treated with Indomethacin co-treated with bisphenol A] results in increased expression of TNNC2 mRNA (PMID 28628672)
- [INS protein co-treated with Dexamethasone co-treated with 1-Methyl-3-isobutylxanthine co-treated with Indomethacin co-treated with bisphenol A] results in increased expression of TNNT3 mRNA (PMID 28628672)
- [INS protein co-treated with Dexamethasone co-treated with 1-Methyl-3-isobutylxanthine co-treated with Indomethacin co-treated with bisphenol A] results in increased expression of TOR1AIP1 mRNA (PMID 28628672)
- [INS protein co-treated with Dexamethasone co-treated with 1-Methyl-3-isobutylxanthine co-treated with Indomethacin co-treated with bisphenol A] results in increased expression of TOR4A mRNA (PMID 28628672)
- [INS protein co-treated with Dexamethasone co-treated with 1-Methyl-3-isobutylxanthine co-treated with Indomethacin co-treated with bisphenol A] results in increased expression of TRABD2A mRNA (PMID 28628672)
- [INS protein co-treated with Dexamethasone co-treated with 1-Methyl-3-isobutylxanthine co-treated with Indomethacin co-treated with bisphenol A] results in increased expression of TRAPPC10 mRNA (PMID 28628672)
- [INS protein co-treated with Dexamethasone co-treated with 1-Methyl-3-isobutylxanthine co-treated with Indomethacin co-treated with bisphenol A] results in increased expression of TRAPPC2B mRNA (PMID 28628672)
- [INS protein co-treated with Dexamethasone co-treated with 1-Methyl-3-isobutylxanthine co-treated with Indomethacin co-treated with bisphenol A] results in increased expression of TRAPPC6A mRNA (PMID 28628672)
- [INS protein co-treated with Dexamethasone co-treated with 1-Methyl-3-isobutylxanthine co-treated with Indomethacin co-treated with bisphenol A] results in increased expression of TRAPPC9 mRNA (PMID 28628672)
- [INS protein co-treated with Dexamethasone co-treated with 1-Methyl-3-isobutylxanthine co-treated with Indomethacin co-treated with bisphenol A] results in increased expression of TRIM35 mRNA (PMID 28628672)
- [INS protein co-treated with Dexamethasone co-treated with 1-Methyl-3-isobutylxanthine co-treated with Indomethacin co-treated with bisphenol A] results in increased expression of TRIM4 mRNA (PMID 28628672)
- [INS protein co-treated with Dexamethasone co-treated with 1-Methyl-3-isobutylxanthine co-treated with Indomethacin co-treated with bisphenol A] results in increased expression of TRIM6 mRNA (PMID 28628672)
- [INS protein co-treated with Dexamethasone co-treated with 1-Methyl-3-isobutylxanthine co-treated with Indomethacin co-treated with bisphenol A] results in increased expression of TRIQK mRNA (PMID 28628672)
- [INS protein co-treated with Dexamethasone co-treated with 1-Methyl-3-isobutylxanthine co-treated with Indomethacin co-treated with bisphenol A] results in increased expression of TRMT61A mRNA (PMID 28628672)
- [INS protein co-treated with Dexamethasone co-treated with 1-Methyl-3-isobutylxanthine co-treated with Indomethacin co-treated with bisphenol A] results in increased expression of TSPAN31 mRNA (PMID 28628672)
- [INS protein co-treated with Dexamethasone co-treated with 1-Methyl-3-isobutylxanthine co-treated with Indomethacin co-treated with bisphenol A] results in increased expression of TSPAN3 mRNA (PMID 28628672)
- [INS protein co-treated with Dexamethasone co-treated with 1-Methyl-3-isobutylxanthine co-treated with Indomethacin co-treated with bisphenol A] results in increased expression of TSPAN6 mRNA (PMID 28628672)
- [INS protein co-treated with Dexamethasone co-treated with 1-Methyl-3-isobutylxanthine co-treated with Indomethacin co-treated with bisphenol A] results in increased expression of TUBA8 mRNA (PMID 28628672)
- [INS protein co-treated with Dexamethasone co-treated with 1-Methyl-3-isobutylxanthine co-treated with Indomethacin co-treated with bisphenol A] results in increased expression of TUSC2 mRNA (PMID 28628672)
- [INS protein co-treated with Dexamethasone co-treated with 1-Methyl-3-isobutylxanthine co-treated with Indomethacin co-treated with bisphenol A] results in increased expression of TWIST2 mRNA (PMID 28628672)
- [INS protein co-treated with Dexamethasone co-treated with 1-Methyl-3-isobutylxanthine co-treated with Indomethacin co-treated with bisphenol A] results in increased expression of UBE2D4 mRNA (PMID 28628672)
- [INS protein co-treated with Dexamethasone co-treated with 1-Methyl-3-isobutylxanthine co-treated with Indomethacin co-treated with bisphenol A] results in increased expression of UBE2H mRNA (PMID 28628672)
- [INS protein co-treated with Dexamethasone co-treated with 1-Methyl-3-isobutylxanthine co-treated with Indomethacin co-treated with bisphenol A] results in increased expression of UBR1 mRNA (PMID 28628672)
- [INS protein co-treated with Dexamethasone co-treated with 1-Methyl-3-isobutylxanthine co-treated with Indomethacin co-treated with bisphenol A] results in increased expression of UNC50 mRNA (PMID 28628672)
- [INS protein co-treated with Dexamethasone co-treated with 1-Methyl-3-isobutylxanthine co-treated with Indomethacin co-treated with bisphenol A] results in increased expression of UNC93B1 mRNA (PMID 28628672)
- [INS protein co-treated with Dexamethasone co-treated with 1-Methyl-3-isobutylxanthine co-treated with Indomethacin co-treated with bisphenol A] results in increased expression of USP15 mRNA (PMID 28628672)
- [INS protein co-treated with Dexamethasone co-treated with 1-Methyl-3-isobutylxanthine co-treated with Indomethacin co-treated with bisphenol A] results in increased expression of USP18 mRNA (PMID 28628672)
- [INS protein co-treated with Dexamethasone co-treated with 1-Methyl-3-isobutylxanthine co-treated with Indomethacin co-treated with bisphenol A] results in increased expression of USP30-AS1 mRNA (PMID 28628672)
- [INS protein co-treated with Dexamethasone co-treated with 1-Methyl-3-isobutylxanthine co-treated with Indomethacin co-treated with bisphenol A] results in increased expression of USP39 mRNA (PMID 28628672)
- [INS protein co-treated with Dexamethasone co-treated with 1-Methyl-3-isobutylxanthine co-treated with Indomethacin co-treated with bisphenol A] results in increased expression of USP41P mRNA (PMID 28628672)
- [INS protein co-treated with Dexamethasone co-treated with 1-Methyl-3-isobutylxanthine co-treated with Indomethacin co-treated with bisphenol A] results in increased expression of USP53 mRNA (PMID 28628672)
- [INS protein co-treated with Dexamethasone co-treated with 1-Methyl-3-isobutylxanthine co-treated with Indomethacin co-treated with bisphenol A] results in increased expression of USPL1 mRNA (PMID 28628672)
- [INS protein co-treated with Dexamethasone co-treated with 1-Methyl-3-isobutylxanthine co-treated with Indomethacin co-treated with bisphenol A] results in increased expression of UTP15 mRNA (PMID 28628672)
